CLU (clusterin)
Signalling relations curated in SPIKE. Organism: Homo sapiens.

Interacts with: DISC1 (Y2H) [PMID 17043677]; XRCC6 (IP) [PMID 16189514]; GRB2 (Y2H) [PMID 18624398]; PDIA3 (IP) [PMID 17170699]; PRNP (IP) [PMID 16713569]; H2AX (IP) [PMID 20000738]; LRP2 (IP) [PMID 16713569]